Relations of Homo sapiens GPX8 in Comparative Toxicogenomics Database, through Pathway Commons
Gene-to-gene relations here were derived automatically, often by joining two papers through a shared chemical. They need not mean that one gene acts on the other.

GPX8 has its expression controlled by FGF2 [PMID 37664457]; TP53 [PMID 19946333].
GPX8 has its state changed by AQP7 [PMID 11972053, 32406909]; AQP9 [PMID 11972053, 19341753, 32406909]; AS3MT [PMID 28537708, 32406909]; CTSL [PMID 23968587, 32406909]; GSTO1 [PMID 16930657, 32406909]; PNP [PMID 12928150, 19248796, 32406909]; SLCO1B1 [PMID 16479312, 32406909].
GPX8 is affected by Bisphenol B [PMID 34186270]; CH-223191 [PMID 28655636]; N(alpha)-methyl-L-tryptophan [PMID 31054353]; N-methyl-4-phenylpyridinium [PMID 24810058]; Resveratrol [PMID 19167446]; S-(1,2-dichlorovinyl)-L-cysteine [PMID 35811015]; aflatoxin B1 [PMID 27153756]; all-trans-retinoic acid [PMID 23830798]; aristolochic acid A [PMID 33212167]; arsenite(3-) [PMID 32406909]; benzo[a]pyrene [PMID 21632981]; bisphenol F [PMID 34186270]; calcitriol [PMID 26485663]; carbamazepine [PMID 25979313]; chloropicrin [PMID 26352163]; copper(II) sulfate [PMID 19549813]; coumestrol [PMID 19167446]; crocidolite asbestos [PMID 29523930]; cyclosporin A [PMID 21632981, 25562108]; cylindrospermopsin [PMID 24921660]; genistein [PMID 26865667]; ivermectin [PMID 32959892]; lipopolysaccharide [PMID 35811015]; lucanthone [PMID 21148553]; methylarsonous acid [PMID 22108045, 25177542].
GPX8 is affected by orlistat [PMID 18796435]; perfluorohexanesulfonic acid [PMID 25812627]; perfluorononanoic acid [PMID 25812627]; perfluorooctane-1-sulfonic acid [PMID 25812627]; perfluorooctanoic acid [PMID 25812627]; permethrin [PMID 37047231]; quercetin [PMID 21632981]; quinolin-8-ol [PMID 21632981]; sodium arsenite [PMID 34032870]; sunitinib [PMID 31533062]; temozolomide [PMID 31758290]; thapsigargin [PMID 29453283]; tunicamycin [PMID 29453283]; valproic acid [PMID 23179753, 25979313].
GPX8 is in a complex with G3BP1.